ModelSEED biochemistry: EC 1.14.13 (part 7 of 9)

1155 reactions.

4-methylsterol oxidase (rxn38403): O2 + H+ + 4beta-Hydroxymethyl-4alpha-methyl-5alpha-cholest-7-en-3beta-ol + NADH-P-OR-NOP <=> 2 H2O + 3beta-Hydroxy-4beta-methyl-5alpha-cholest-7-ene-4alpha-carbaldehyde + NAD-P-OR-NOP. EC 1.14.13.72; MetaCyc RXN-6271; also called 4,4-dimethyl-5alpha-cholest-7-en-3beta-ol,NAD(P)H:oxygen oxidoreductase (hydroxylating); 4,4-dimethyl-5alpha-cholest-7-en-3beta-ol,hydrogen-donor:oxygen oxidoreductase (hydroxylating); methylsterol hydroxylase; methylsterol monooxygenase; obsolete duplicate of rxn24146
tabersonine,NADPH:oxygen oxidoreductase (16-hydroxylating) (rxn04086): NADPH + O2 + H+ + Tabersonine => H2O + NADP + 16-Hydroxytabersonine. EC 1.14.13.73; KEGG R05855; MetaCyc 1.14.13.73-RXN; also called T11H; tabersonine 16-hydroxylase; tabersonine-11-hydroxylase
tabersonine 16-hydroxylase (rxn17095): NADPH + O2 + H+ + Tabersonine => H2O + NADP + 16-Hydroxytabersonine. EC 1.14.13.73; KEGG R05855; MetaCyc 1.14.13.73-RXN; also called T11H; tabersonine,NADPH:oxygen oxidoreductase (16-hydroxylating); tabersonine-11-hydroxylase; obsolete duplicate of rxn04086
7-deoxyloganin,NADPH:oxygen oxidoreductase (7a-hydroxylating) (rxn02537): NADPH + O2 + H+ + Deoxyloganin => H2O + NADP + Loganin. EC 1.14.13.74; KEGG R03556; MetaCyc 1.14.13.74-RXN; also called 7-deoxyloganin 7-hydroxylase; 7-deoxyloganin,NADPH:oxygen oxidoreductase (7alpha-hydroxylating)
7-deoxyloganate,NADPH:oxygen oxidoreductase (7a-hydroxylating) (rxn04065): NADPH + O2 + H+ + 7-Deoxyloganate => H2O + NADP + Loganate. EC 1.14.13.74; KEGG R05832; MetaCyc RXN-4521
7-deoxyloganin,NADPH:oxygen oxidoreductase (7alpha-hydroxylating) (rxn17096): NADPH + O2 + H+ + Deoxyloganin => H2O + NADP + Loganin. EC 1.14.13.74; KEGG R03556; MetaCyc 1.14.13.74-RXN; also called 7-deoxyloganin 7-hydroxylase; 7-deoxyloganin,NADPH:oxygen oxidoreductase (7a-hydroxylating); obsolete duplicate of rxn02537
vinorine ,NADPH:oxygen oxidoreductase (21a-hydroxylating) (rxn04107): NADPH + O2 + H+ + Vinorine => H2O + NADP + Vomilenine. EC 1.14.13.75; KEGG R05877; MetaCyc 1.14.13.75-RXN; also called vinorine hydroxylase; vinorine,NADPH:oxygen oxidoreductase (21alpha-hydroxylating)
Taxa-4(20),11-dien-5alpha-yl acetate,NADPH:oxygen oxidoreductase (10beta-hydroxylating) (rxn04182): NADPH + O2 + H+ + Taxa-4(20),11(12)-dien-5alpha-yl acetate => H2O + NADP + 5alpha-Acetoxytaxa-4(20),11(12)-dien-10beta-ol. EC 1.14.13.76; KEGG R06309; MetaCyc 1.14.13.76-RXN; also called (10beta-hydroxylating); 5-alpha-taxadienol-10-beta-hydroxylase; Taxa-4(20),11-dien-5alpha-yl acetate,NADPH:oxygen oxidoreductase; taxane 10beta-hydroxylase
Taxa-4(20),11-dien-5alpha-ol,NADPH:oxygen oxidoreductase (13alpha-hyroxylating) (rxn04181): NADPH + O2 + H+ + Taxa-4(20),11(12)-dien-5alpha-ol => H2O + NADP + Taxa-4(20),11(12)-dien-5alpha,13alpha-diol. EC 1.14.13.77; KEGG R06308; MetaCyc 1.14.13.77-RXN; also called (13alpha-hyroxylating); Taxa-4(20),11-dien-5alpha-ol,NADPH:oxygen oxidoreductase; taxa-4(20),11-dien-5alpha-ol,NADPH:oxygen oxidoreductase (13alpha-hydroxylating); taxane 13alpha-hydroxylase
ent-kaur-16-ene,NADPH:oxygen oxidoreductase (hydroxylating) (rxn04165): NADPH + O2 + H+ + ent-Kaurene => H2O + NADP + Kaurenol. EC 1.14.13.78; KEGG R06291; MetaCyc 1.14.13.78-RXN; also called ent-kaurene oxidase
ent-Kaur-16-ene,NADPH:oxygen oxidoreductase (hydroxylating) (rxn04166): NADPH + O2 + H+ + Kaurenol => 2 H2O + NADP + Kaurenal. EC 1.14.13.78; KEGG R06292; MetaCyc RXN-5242; also called ent-kaurene oxidase
ent-Kaur-16-ene,NADPH:oxygen oxidoreductase (hydroxylating) (rxn04167): NADPH + O2 + Kaurenal => H2O + NADP + Kaurenic acid. EC 1.14.13.78; KEGG R06293; MetaCyc RXN-7580; also called ent-kaurene oxidase
ent-kaur-16-ene,NADPH:oxygen oxidoreductase (hydroxylating) (rxn17097): NADPH + O2 + H+ + ent-Kaurene => H2O + NADP + Kaurenol. EC 1.14.13.78; KEGG R06291; MetaCyc 1.14.13.78-RXN; also called ent-kaurene oxidase; obsolete duplicate of rxn04165
ent-kaurene oxidase (rxn23455): 3 NADPH + 3 O2 + 2 H+ + ent-Kaurene => 4 H2O + 3 NADP + Kaurenic acid. EC 1.14.13.78; KEGG R10066; MetaCyc RXN-13190
ent-kaur-16-ene,NADPH:oxygen oxidoreductase (hydroxylating) (rxn24060): NADPH + O2 + H+ + Kaurenol => 2 H2O + NADP + Kaurenal. EC 1.14.13.78; KEGG R06292; MetaCyc RXN-5242; also called ent-kaurene oxidase; obsolete duplicate of rxn04166
ent-kaur-16-ene,NADPH:oxygen oxidoreductase (hydroxylating) (rxn24318): NADPH + O2 + Kaurenal => H2O + NADP + Kaurenic acid. EC 1.14.13.78; KEGG R06293; MetaCyc RXN-7580; also called ent-kaurene oxidase; obsolete duplicate of rxn04167, rxn30904
RXN-7580 (rxn30904): NADPH + O2 + Kaurenal => H2O + NADP + Kaurenic acid. EC 1.14.13.78; KEGG R06293; MetaCyc RXN-7580; also called ent-Kaur-16-ene,NADPH:oxygen oxidoreductase (hydroxylating); ent-kaur-16-ene,NADPH:oxygen oxidoreductase (hydroxylating); ent-kaurene oxidase; obsolete duplicate of rxn04167, rxn24318
ent-Kaur-16-en-19-oate,NADPH:oxygen oxidoreductase (hydroxylating) (rxn04168): NADPH + O2 + H+ + Kaurenic acid => H2O + NADP + (-)-Kaur-16-en-7beta-ol-19-oic acid. EC 1.14.13.79; KEGG R06294; MetaCyc 1.14.13.79-RXN; also called ent-kaurenoate monooxygenase
ent-Kaur-16-en-19-oate,NADPH:oxygen oxidoreductase (hydroxylating) (rxn04169): NADPH + O2 + H+ + (-)-Kaur-16-en-7beta-ol-19-oic acid => 2 H2O + NADP + Gibberellin A12 aldehyde. EC 1.14.13.79; KEGG R06295; MetaCyc RXN1F-160; also called ent-7alpha-hydroxykaur-16-en-19-oate monooxygenase
ent-Kaur-16-en-19-oate,NADPH:oxygen oxidoreductase (hydroxylating) (rxn04170): NADPH + O2 + H+ + (-)-Kaur-16-en-7beta-ol-19-oic acid => H2O + NADP + 6beta,7beta-Dihydroxykaurenoic acid. EC 1.14.13.79; KEGG R06296
ent-Kaur-16-en-19-oate,NADPH:oxygen oxidoreductase (hydroxylating) (rxn04171): NADPH + O2 + Gibberellin A12 aldehyde => H2O + NADP + Gibberellin A12. EC 1.14.13.79; KEGG R06297; MetaCyc RXN1F-161; also called GA12-aldehyde monooxygenase
ent-kaurenoic acid oxidase (rxn23454): 3 NADPH + 3 O2 + 2 H+ + Kaurenic acid => 4 H2O + 3 NADP + Gibberellin A12. EC 1.14.13.79; KEGG R10067; MetaCyc RXN-13189
RXN1F-161 (rxn31000): NADPH + O2 + Gibberellin A12 aldehyde => H2O + NADP + Gibberellin A12. EC 1.14.13.79; KEGG R06297; MetaCyc RXN1F-161; also called GA12-aldehyde monooxygenase; ent-Kaur-16-en-19-oate,NADPH:oxygen oxidoreductase (hydroxylating); obsolete duplicate of rxn04171
(R)-limonene,NADPH: oxygen oxidoreductase (6-hydroxylating) (rxn04135): NADPH + O2 + H+ + (+)-Limonene => H2O + NADP + (+)-trans-Carveol. EC 1.14.13.80, 1.14.14.53; KEGG R06119; MetaCyc RXN-10746; also called (+)-limonene 6-monooxygenase; (+)-limonene-6-hydroxylase; (R)-limonene 6-monooxygenase; (R)-limonene,NADPH:oxygen oxidoreductase (6-hydroxylating)
magnesium-protoporphyrin-IX 13-monomethyl ester,NADPH:oxygen oxidoreductase (hydroxylating) (rxn04152): NADPH + O2 + H+ + Mg-Protoporphyrin IX 13-monomethyl ester => H2O + NADP + 13(1)-Hydroxy-Mg-protoporphyrin IX 13-monomethyl ester. EC 1.14.13.81; KEGG R06265; MetaCyc RXN-5282; also called Mg-protoporphyrin IX monomethyl ester (oxidative) cyclase; magnesium-protoporphyrin IX monomethyl ester (oxidative) cyclase; magnesium-protoporphyrin-IX 13-monomethyl ester,NADPH:oxygen
magnesium-protoporphyrin-IX 13-monomethyl ester,NADPH:oxygen oxidoreductase (hydroxylating) (rxn04153): NADPH + O2 + H+ + 13(1)-Hydroxy-Mg-protoporphyrin IX 13-monomethyl ester => 2 H2O + NADP + 13(1)-Oxo-Mg-protoporphyrin IX 13-monomethyl ester. EC 1.14.13.81; KEGG R06266; MetaCyc RXN-5283; also called 131-hydroxy-magnesium-protoporphyrin IX 13-monomethyl ester dehydrogenase; Mg-protoporphyrin IX monomethyl ester (oxidative) cyclase; magnesium-protoporphyrin-IX 13-monomethyl ester,NADPH:oxygen
magnesium-protoporphyrin-IX 13-monomethyl ester,NADPH:oxygen oxidoreductase (hydroxylating) (rxn04154): NADPH + O2 + H+ + 13(1)-Oxo-Mg-protoporphyrin IX 13-monomethyl ester => 2 H2O + NADP + Divinylprotochlorophyllide. EC 1.14.13.81; KEGG R06267; MetaCyc RXN-5284; also called Mg-protoporphyrin IX monomethyl ester (oxidative) cyclase; magnesium-protoporphyrin-IX 13-monomethyl ester,NADPH:oxygen
magnesium-protoporphyrin IX monomethyl ester (oxidative) cyclase (rxn23456): 3 NADPH + 3 O2 + 3 H+ + Mg-Protoporphyrin IX 13-monomethyl ester => 5 H2O + 3 NADP + Divinylprotochlorophyllide. EC 1.14.13.81; KEGG R10068; MetaCyc RXN-13191
magnesium-protoporphyrin-IX 13-monomethyl ester,NADPH:oxygen oxidoreductase (hydroxylating) (rxn24062): NADPH + O2 + H+ + Mg-Protoporphyrin IX 13-monomethyl ester => H2O + NADP + 13(1)-Hydroxy-Mg-protoporphyrin IX 13-monomethyl ester. EC 1.14.13.81; KEGG R06265; MetaCyc RXN-5282; also called Mg-protoporphyrin IX monomethyl ester (oxidative) cyclase; magnesium-protoporphyrin IX monomethyl ester (oxidative) cyclase; magnesium-protoporphyrin-IX 13-monomethyl ester,NADPH:oxygen; obsolete duplicate of rxn04152, rxn38381
131-hydroxy-magnesium-protoporphyrin IX 13-monomethyl ester dehydrogenase (rxn24063): NADPH + O2 + H+ + 13(1)-Hydroxy-Mg-protoporphyrin IX 13-monomethyl ester => 2 H2O + NADP + 13(1)-Oxo-Mg-protoporphyrin IX 13-monomethyl ester. EC 1.14.13.81; KEGG R06266; MetaCyc RXN-5283; also called Mg-protoporphyrin IX monomethyl ester (oxidative) cyclase; magnesium-protoporphyrin-IX 13-monomethyl ester,NADPH:oxygen; magnesium-protoporphyrin-IX 13-monomethyl ester,NADPH:oxygen oxidoreductase (hydroxylating); obsolete duplicate of rxn04153
magnesium-protoporphyrin-IX 13-monomethyl ester,NADPH:oxygen oxidoreductase (hydroxylating) (rxn24064): NADPH + O2 + H+ + 13(1)-Oxo-Mg-protoporphyrin IX 13-monomethyl ester => 2 H2O + NADP + Divinylprotochlorophyllide. EC 1.14.13.81; KEGG R06267; MetaCyc RXN-5284; also called Mg-protoporphyrin IX monomethyl ester (oxidative) cyclase; magnesium-protoporphyrin-IX 13-monomethyl ester,NADPH:oxygen; obsolete duplicate of rxn04154
RXN-13191.d (rxn34014): 3 NADPH + 3 O2 + 3 H+ + Mg-Protoporphyrin IX 13-monomethyl ester => 5 H2O + 3 NADP + Divinylprotochlorophyllide. EC 1.14.13.81; KEGG R10068; MetaCyc RXN-13191; also called magnesium-protoporphyrin IX monomethyl ester (oxidative) cyclase; obsolete duplicate of rxn23456
magnesium-protoporphyrin-IX 13-monomethyl ester,NADPH:oxygen oxidoreductase (hydroxylating) (rxn38381): NADPH + O2 + H+ + Mg-Protoporphyrin IX 13-monomethyl ester => H2O + NADP + 13(1)-Hydroxy-Mg-protoporphyrin IX 13-monomethyl ester. EC 1.14.13.81; KEGG R06265; MetaCyc RXN-5282; also called Mg-protoporphyrin IX monomethyl ester (oxidative) cyclase; magnesium-protoporphyrin IX monomethyl ester (oxidative) cyclase; magnesium-protoporphyrin-IX 13-monomethyl ester,NADPH:oxygen; obsolete duplicate of rxn04152, rxn24062
vanillate:oxygen oxidoreductase (demethylating) (rxn03586): NADH + O2 + H+ + Vanillate => H2O + NAD + Formaldehyde + Protocatechuate. EC 1.14.13.82; KEGG R05274; MetaCyc RXN-10891; BiGG VNTDM; Rhea 13021, 13022, 13023, 13024; also called 4-hydroxy-3-methoxybenzoate demethylase; vanillate demethylase; vanillate monooxygenase; vanillate o-demethylase oxygenase
precorrin-3A,NADH:oxygen oxidoreductase (20-hydroxylating) (rxn03532): NADH + O2 + 2 H+ + Precorrin 3A <=> H2O + NAD + Precorrin 3B. EC 1.14.13.83; KEGG R05217; MetaCyc R321-RXN; BiGG P3Bs; Rhea 17293, 17294, 17295, 17296; also called CobG; precorrin-3B synthase; precorrin-3X synthase
(4-hydroxyphenyl)ethan-1-one,NADPH:oxygen oxidoreductase (ester-forming) (rxn04701): NADPH + O2 + 4'-Hydroxyacetophenone => H2O + NADP + 4-Hydroxyphenylacetate. EC 1.14.13.84; KEGG R06892; MetaCyc 1.14.13.84-RXN, RXN-13129; also called (4-hydroxyphenyl)ethan-1-one,NADPH:oxygen oxidoreductase; (ester-forming); 4-hydroxyacetophenone monooxygenase
(4-hydroxyphenyl)ethan-1-one,NADPH:oxygen oxidoreductase (ester-forming) (rxn17098): O2 + 4'-Hydroxyacetophenone + NADH-P-OR-NOP <=> H2O + 4-Hydroxyphenylacetate + NAD-P-OR-NOP. EC 1.14.13.84; MetaCyc 1.14.13.84-RXN; also called 4-hydroxyacetophenone monooxygenase; HAPMO
4-hydroxyacetophenone monooxygenase (rxn17099): NADPH + O2 + 4'-Hydroxyacetophenone => H2O + NADP + 4-Hydroxyphenylacetate. EC 1.14.13.84; KEGG R06892; MetaCyc 1.14.13.84-RXN, RXN-13129; also called (4-hydroxyphenyl)ethan-1-one,NADPH:oxygen oxidoreductase; (4-hydroxyphenyl)ethan-1-one,NADPH:oxygen oxidoreductase (ester-forming); (ester-forming); obsolete duplicate of rxn04701
(4-hydroxyphenyl)ethan-1-one,NADPH:oxygen oxidoreductase (ester-forming) (rxn35621): NADH + O2 + 4'-Hydroxyacetophenone => H2O + NAD + 4-Hydroxyphenylacetate. EC 1.14.13.84; MetaCyc 1.14.13.84-RXN; also called 4-hydroxyacetophenone monooxygenase; HAPMO
2-dimethylallyl-(6aS,11aS)-3,6a,9-trihydroxypterocarpan,NADPH:oxygen oxidoreductase (cyclizing) (rxn04974): NADPH + O2 + H+ + Glyceocarpin => 2 H2O + NADP + (-)-Glyceollin II. EC 1.14.13.85; KEGG R07195; MetaCyc RXN-4512; also called 2-(or 4-)dimethylallyl-(6aS,11aS)-3,6a,9-trihydroxypterocarpan,NADPH:oxygen oxidoreductase (cyclizing); 2-dimethylallyl-(6aS,11aS)-3,6a,9-trihydroxypterocarpan,NADPH:oxygen; glyceollin synthase; oxidoreductase (cyclizing)
2-dimethylallyl-(6aS,11aS)-3,6a,9-trihydroxypterocarpan,NADPH:oxygen oxidoreductase (cyclizing) (rxn04975): NADPH + O2 + H+ + Glyceocarpin => 2 H2O + NADP + Glyceollin III. EC 1.14.13.85; KEGG R07196; MetaCyc RXN-4513; also called 2-(or 4-)dimethylallyl-(6aS,11aS)-3,6a,9-trihydroxypterocarpan,NADPH:oxygen oxidoreductase (cyclizing); 2-dimethylallyl-(6aS,11aS)-3,6a,9-trihydroxypterocarpan,NADPH:oxygen; glyceollin synthase; oxidoreductase (cyclizing)
4-dimethylallyl-(6aS,11aS)-3,6a,9-trihydroxypterocarpan,NADPH:oxygen oxidoreductase (cyclizing) (rxn04976): NADPH + O2 + H+ + 4-Dimethylallylglycinol => 2 H2O + NADP + Glyceollin. EC 1.14.13.85; KEGG R07197; MetaCyc RXN-4511; also called 2-(or 4-)dimethylallyl-(6aS,11aS)-3,6a,9-trihydroxypterocarpan,NADPH:oxygen oxidoreductase (cyclizing); 4-dimethylallyl-(6aS,11aS)-3,6a,9-trihydroxypterocarpan,NADPH:oxygen; glyceollin synthase; oxidoreductase (cyclizing)
2-dimethylallyl-(6aS,11aS)-3,6a,9-trihydroxypterocarpan,NADPH:oxygen oxidoreductase (cyclizing) (rxn07250): NADPH + O2 + H+ + Glyceocarpin => 2 H2O + NADP + Glyceollin. EC 1.14.13.85; KEGG R07356; also called 2-dimethylallyl-(6aS,11aS)-3,6a,9-trihydroxypterocarpan,NADPH:oxygen; oxidoreductase (cyclizing)
4-dimethylallyl-(6aS,11aS)-3,6a,9-trihydroxypterocarpan,NADPH:oxygen oxidoreductase (cyclizing) (rxn15673): NADPH + O2 + H+ + 4-Dimethylallylglycinol <=> 2 H2O + NADP + C15601. EC 1.14.13.85; KEGG R07357; not balanced as written (CPDFORMERROR)
glyceollin synthase (rxn23955): NADPH + O2 + H+ + Glyceocarpin => 2 H2O + NADP + (-)-Glyceollin II. EC 1.14.13.85; KEGG R07195; MetaCyc RXN-4512; also called 2-(or 4-)dimethylallyl-(6aS,11aS)-3,6a,9-trihydroxypterocarpan,NADPH:oxygen oxidoreductase (cyclizing); 2-dimethylallyl-(6aS,11aS)-3,6a,9-trihydroxypterocarpan,NADPH:oxygen; 2-dimethylallyl-(6aS,11aS)-3,6a,9-trihydroxypterocarpan,NADPH:oxygen oxidoreductase (cyclizing); oxidoreductase (cyclizing); obsolete duplicate of rxn04974
glyceollin synthase (rxn23956): NADPH + O2 + H+ + Glyceocarpin => 2 H2O + NADP + Glyceollin III. EC 1.14.13.85; KEGG R07196; MetaCyc RXN-4513; also called 2-(or 4-)dimethylallyl-(6aS,11aS)-3,6a,9-trihydroxypterocarpan,NADPH:oxygen oxidoreductase (cyclizing); 2-dimethylallyl-(6aS,11aS)-3,6a,9-trihydroxypterocarpan,NADPH:oxygen; 2-dimethylallyl-(6aS,11aS)-3,6a,9-trihydroxypterocarpan,NADPH:oxygen oxidoreductase (cyclizing); oxidoreductase (cyclizing); obsolete duplicate of rxn04975
apigenin,NADPH:oxygen oxidoreductase (isoflavanone-forming) (rxn04607): 2 NADPH + O2 + 3 H+ + Apigenin => H2O + 2 NADP + 2-Hydroxy-2,3-dihydrogenistein. EC 1.14.13.86; KEGG R06792
7,4'-dihydroxyflavone,NADPH:oxygen oxidoreductase (isoflavanone-forming) (rxn07528): 2 NADPH + O2 + 3 H+ + 7,4'-Dihydroxyflavone => H2O + 2 NADP + 2,7,4'-Trihydroxyisoflavanone. EC 1.14.13.86; KEGG R07714; also called (isoflavanone-forming); 7,4'-dihydroxyflavone,NADPH:oxygen oxidoreductase
naringenin,NADPH:oxygen oxidoreductase (isoflavanone-forming) (rxn07592): NADPH + O2 + H+ + Naringenin => H2O + NADP + 2-Hydroxy-2,3-dihydrogenistein. EC 1.14.13.86; KEGG R07778
apigenin,NADPH:oxygen oxidoreductase (isoflavanone-forming) (rxn24422): NADPH + O2 + 4 H+ + Apigenin => H2O + NADP + 2-Hydroxy-2,3-dihydrogenistein. EC 1.14.13.86; MetaCyc RXN-7750; also called 2-hydroxyisoflavanone synthase; not balanced as written (CI:-2)
liquiritigenin,NADPH:oxygen oxidoreductase (licodione-forming) (rxn04977): NADPH + O2 + Liquiritigenin => H2O + NADP + Licodione. EC 1.14.13.87; KEGG R07198; MetaCyc 1.14.13.87-RXN; also called licodione synthase
liquiritigenin,NADPH:oxygen oxidoreductase (licodione-forming) (rxn17101): O2 + Liquiritigenin + NADH-P-OR-NOP <=> H2O + Licodione + NAD-P-OR-NOP. EC 1.14.13.87; MetaCyc 1.14.13.87-RXN; also called licodione synthase
licodione synthase (rxn27465): O2 + Liquiritigenin + NADH-P-OR-NOP <=> H2O + Licodione + NAD-P-OR-NOP. EC 1.14.13.87; MetaCyc 1.14.13.87-RXN; also called liquiritigenin,NADPH:oxygen oxidoreductase (licodione-forming); obsolete duplicate of rxn17101
liquiritigenin,NADPH:oxygen oxidoreductase (licodione-forming) (rxn35622): NADH + O2 + Liquiritigenin => H2O + NAD + Licodione. EC 1.14.13.87; MetaCyc 1.14.13.87-RXN; also called licodione synthase
licodione synthase (rxn37583): NADPH + O2 + Liquiritigenin => H2O + NADP + Licodione. EC 1.14.13.87; KEGG R07198; MetaCyc 1.14.13.87-RXN; also called liquiritigenin,NADPH:oxygen oxidoreductase (licodione-forming); obsolete duplicate of rxn04977
licodione synthase (rxn37584): NADH + O2 + Liquiritigenin => H2O + NAD + Licodione. EC 1.14.13.87; MetaCyc 1.14.13.87-RXN; also called liquiritigenin,NADPH:oxygen oxidoreductase (licodione-forming); obsolete duplicate of rxn35622
flavanone,NADPH:oxygen oxidoreductase (rxn01766): 2 NADPH + 2 O2 + 2 H+ + Naringenin => 2 NADP + Dihydrotricetin. EC 1.14.13.88; not balanced as written (MI:H:-4/O:-2)
flavanone,NADPH:oxygen oxidoreductase (rxn02240): 2 NADPH + 2 O2 + 2 H+ + Aromadendrin => 2 NADP + Ampelopsin. EC 1.14.13.88; not balanced as written (MI:H:-4/O:-2)
flavanone,NADPH:oxygen oxidoreductase (rxn02601): NADPH + O2 + H+ + Taxifolin => H2O + NADP + Ampelopsin. EC 1.14.13.88; KEGG R03639; also called (+)-taxifolin 5'-hydroxylase; taxifolin,NADPH:oxygen oxidoreductase
flavanone,NADPH:oxygen oxidoreductase (rxn03353): NADPH + O2 + H+ + Eriodictyol => H2O + NADP + Dihydrotricetin. EC 1.14.13.88; KEGG R04902; MetaCyc RXN-7921; also called eriodictyol,NADPH:oxygen oxidoreductase
flavanone,NADPH:oxygen oxidoreductase (rxn04412): 2 NADPH + 2 O2 + 2 H+ + Luteolin => 2 NADP + Myricetin. EC 1.14.13.88; not balanced as written (MI:H:-4/O:-2)
flavanone,NADPH:oxygen oxidoreductase (rxn04414): 2 NADPH + 2 O2 + 2 H+ + Apigenin => 2 NADP + Tricetin. EC 1.14.13.88; not balanced as written (MI:H:-4/O:-2)
flavanone,NADPH:oxygen oxidoreductase (rxn05097): NADPH + O2 + H+ + Flavanone => H2O + NADP + 3'-Hydroxyflavanone. EC 1.14.13.88; KEGG R07369
3',5'-dihydroxyflavanone,NADPH:oxygen oxidoreductase (rxn05098): NADPH + O2 + H+ + 3'-Hydroxyflavanone => H2O + NADP + 3',5'-Dihydroxyflavanone. EC 1.14.13.88; KEGG R07370
flavanone,NADPH:oxygen oxidoreductase (rxn06166): 2 NADPH + 2 O2 + 2 H+ + Naringenin => 2 H2O + 2 NADP + Dihydrotricetin. EC 1.14.13.88; KEGG R02443
flavanone,NADPH:oxygen oxidoreductase (rxn06317): 2 NADPH + 2 O2 + 2 H+ + Aromadendrin => 2 H2O + 2 NADP + Ampelopsin. EC 1.14.13.88; KEGG R03125; MetaCyc RXN-7782
flavanone,NADPH:oxygen oxidoreductase (rxn07115): 2 NADPH + 2 O2 + 2 H+ + Luteolin => 2 H2O + 2 NADP + Myricetin. EC 1.14.13.88; KEGG R06557
flavanone,NADPH:oxygen oxidoreductase (rxn07116): 2 NADPH + 2 O2 + 2 H+ + Apigenin => 2 H2O + 2 NADP + Tricetin. EC 1.14.13.88; KEGG R06559
flavanone,NADPH:oxygen oxidoreductase (rxn15676): NADPH + O2 + H+ + (2S)-Flavanone => H2O + NADP + 3'-Hydroxyflavanone. EC 1.14.13.88; KEGG R07369
RXN-13192.c (rxn23457): 2 NADPH + 2 O2 + 2 H+ + FLAVANONES <=> 2 H2O + 2 NADP + 3-5-Dihydroxy-Flavanones. EC 1.14.13.88; MetaCyc RXN-13192; not balanced as written (MI:H:2/R:-2)
naringenin 3',5'-hydroxylase (rxn37759): 2 NADPH + 2 O2 + 2 H+ + Naringenin => 2 H2O + 2 NADP + Dihydrotricetin. EC 1.14.13.88
biochanin A,NADPH:oxygen oxidoreductase (2'-hydroxylating) (rxn04416): NADPH + O2 + H+ + Biochanin A => H2O + NADP + Dehydroferreirin. EC 1.14.13.89; KEGG R06561
formononetin,NADPH:oxygen oxidoreductase (2'-hydroxylating) (rxn04458): NADPH + O2 + H+ + Daidzein => H2O + NADP + 2'-Hydroxydaidzein. EC 1.14.13.89; KEGG R06606; MetaCyc RXN-4501
formononetin,NADPH:oxygen oxidoreductase (2'-hydroxylating) (rxn04459): NADPH + O2 + H+ + Genistein => H2O + NADP + 2'-Hydroxygenistein. EC 1.14.13.89; KEGG R06607; MetaCyc RXN-7141
isoflavone,NADPH:oxygen oxidoreductase (2'-hydroxylating) (rxn05099): NADPH + O2 + H+ + Isoflavone => H2O + NADP + 2'-Hydroxyisoflavone. EC 1.14.13.89; KEGG R07371
RXN-11641.c (rxn22014): NADPH + O2 + H+ + (S)-4',7-dihydroxyisoflavanone => H2O + NADP + 2'-Hydroxydihydrodaidzein. EC 1.14.13.89; MetaCyc RXN-11641
CYP81E1 (rxn22186): NADPH + O2 + H+ + Isoflavones <=> H2O + NADP + 2-Hydroxyisoflavones. EC 1.14.13.89; MetaCyc RXN-11846; also called CYP Ge-3; isoflavone 2'-hydroxylase; isoflavone 2'-monooxygenase; isoflavone,NADPH:oxygen oxidoreductase (2'-hydroxylating); not balanced as written (MI:H:1/R:-1)
RXN-11641.v (rxn28200): NADPH + O2 + H+ + (S)-4',7-dihydroxyisoflavanone => H2O + NADP + 2'-Hydroxydihydrodaidzein. EC 1.14.13.89; MetaCyc RXN-11641; obsolete duplicate of rxn22014
RXN-4501.v (rxn28295): NADPH + O2 + H+ + Daidzein => H2O + NADP + 2'-Hydroxydaidzein. EC 1.14.13.89; KEGG R06606; MetaCyc RXN-4501; also called formononetin,NADPH:oxygen oxidoreductase (2'-hydroxylating); obsolete duplicate of rxn04458, rxn33483
RXN-7141.v (rxn28333): NADPH + O2 + H+ + Genistein => H2O + NADP + 2'-Hydroxygenistein. EC 1.14.13.89; KEGG R06607; MetaCyc RXN-7141; also called formononetin,NADPH:oxygen oxidoreductase (2'-hydroxylating); obsolete duplicate of rxn04459
formononetin,NADPH:oxygen oxidoreductase (2'-hydroxylating) (rxn33483): NADPH + O2 + H+ + Daidzein => H2O + NADP + 2'-Hydroxydaidzein. EC 1.14.13.89; KEGG R06606; MetaCyc RXN-4501; obsolete duplicate of rxn04458, rxn28295
CYP81E1 (rxn37708): NADPH + O2 + H+ + Isoflavones <=> H2O + NADP + 2-Hydroxyisoflavones. EC 1.14.13.89; MetaCyc RXN-11846; also called CYP Ge-3; isoflavone 2'-hydroxylase; isoflavone 2'-monooxygenase; isoflavone,NADPH:oxygen oxidoreductase (2'-hydroxylating); not balanced as written (MI:H:1/R:-1); obsolete duplicate of rxn22186
zeaxanthin,NADH:oxygen oxidoreductase (rxn04755): NADH + O2 + H+ + Zeaxanthin => H2O + NAD + Antheraxanthin. EC 1.14.13.90; KEGG R06946; MetaCyc RXN-7978; also called Zea-epoxidase; zeaxanthin epoxidase; zeaxanthin,NAD(P)H:oxygen oxidoreductase
zeaxanthin,NADH:oxygen oxidoreductase (rxn04756): NADH + O2 + H+ + Antheraxanthin => H2O + NAD + Violaxanthin. EC 1.14.13.90; KEGG R06947; MetaCyc RXN-7979; also called Zea-epoxidase; antheraxanthin epoxidase; zeaxanthin,NAD(P)H:oxygen oxidoreductase
zeaxanthin,NADPH:oxygen oxidoreductase (rxn04978): NADPH + O2 + H+ + Zeaxanthin => H2O + NADP + Antheraxanthin. EC 1.14.13.90; KEGG R07199; MetaCyc RXN-7978; also called Zea-epoxidase; zeaxanthin epoxidase; zeaxanthin,NAD(P)H:oxygen oxidoreductase
zeaxanthin,NAD(P)H:oxygen oxidoreductase (rxn04979): NADPH + O2 + H+ + Antheraxanthin => H2O + NADP + Violaxanthin. EC 1.14.13.90; KEGG R07200; MetaCyc RXN-7979; also called Zea-epoxidase; antheraxanthin epoxidase
zeaxanthin epoxidase (rxn23458): 2 O2 + 2 H+ + Zeaxanthin + 2 NADH-P-OR-NOP <=> 2 H2O + Violaxanthin + 2 NAD-P-OR-NOP. EC 1.14.13.90; MetaCyc RXN-13193
zeaxanthin,NAD(P)H:oxygen oxidoreductase (rxn24540): O2 + H+ + Zeaxanthin + NADH-P-OR-NOP <=> H2O + Antheraxanthin + NAD-P-OR-NOP. EC 1.14.13.90; MetaCyc RXN-7978; also called Zea-epoxidase; zeaxanthin epoxidase
zeaxanthin,NAD(P)H:oxygen oxidoreductase (rxn24541): O2 + H+ + Zeaxanthin + NADH-P-OR-NOP <=> H2O + Antheraxanthin + NAD-P-OR-NOP. EC 1.14.13.90; MetaCyc RXN-7978; also called Zea-epoxidase; zeaxanthin epoxidase; obsolete duplicate of rxn24540, rxn38443
zeaxanthin,NAD(P)H:oxygen oxidoreductase (rxn24542): NADPH + O2 + H+ + Zeaxanthin => H2O + NADP + Antheraxanthin. EC 1.14.13.90; KEGG R07199; MetaCyc RXN-7978; also called Zea-epoxidase; zeaxanthin epoxidase; zeaxanthin,NADPH:oxygen oxidoreductase; obsolete duplicate of rxn04978, rxn38444
zeaxanthin,NAD(P)H:oxygen oxidoreductase (rxn24543): NADH + O2 + H+ + Zeaxanthin => H2O + NAD + Antheraxanthin. EC 1.14.13.90; KEGG R06946; MetaCyc RXN-7978; also called Zea-epoxidase; zeaxanthin epoxidase; zeaxanthin,NADH:oxygen oxidoreductase; obsolete duplicate of rxn04755, rxn38445
antheraxanthin epoxidase (rxn24544): O2 + H+ + Antheraxanthin + NADH-P-OR-NOP <=> H2O + Violaxanthin + NAD-P-OR-NOP. EC 1.14.13.90; MetaCyc RXN-7979; also called Zea-epoxidase; zeaxanthin,NAD(P)H:oxygen oxidoreductase
antheraxanthin epoxidase (rxn24545): O2 + H+ + Antheraxanthin + NADH-P-OR-NOP <=> H2O + Violaxanthin + NAD-P-OR-NOP. EC 1.14.13.90; MetaCyc RXN-7979; also called Zea-epoxidase; zeaxanthin,NAD(P)H:oxygen oxidoreductase; obsolete duplicate of rxn24544, rxn38446
antheraxanthin epoxidase (rxn24546): NADPH + O2 + H+ + Antheraxanthin => H2O + NADP + Violaxanthin. EC 1.14.13.90; KEGG R07200; MetaCyc RXN-7979; also called Zea-epoxidase; zeaxanthin,NAD(P)H:oxygen oxidoreductase; obsolete duplicate of rxn04979, rxn38447
antheraxanthin epoxidase (rxn24547): NADH + O2 + H+ + Antheraxanthin => H2O + NAD + Violaxanthin. EC 1.14.13.90; KEGG R06947; MetaCyc RXN-7979; also called Zea-epoxidase; zeaxanthin,NAD(P)H:oxygen oxidoreductase; zeaxanthin,NADH:oxygen oxidoreductase; obsolete duplicate of rxn04756, rxn38448
zeaxanthin epoxidase (rxn37186): 2 NADPH + 2 O2 + 2 H+ + Zeaxanthin => 2 H2O + 2 NADP + Violaxanthin. EC 1.14.13.90; KEGG R10071; MetaCyc RXN-13193
zeaxanthin epoxidase (rxn37187): 2 NADH + 2 O2 + 2 H+ + Zeaxanthin => 2 H2O + 2 NAD + Violaxanthin. EC 1.14.13.90; KEGG R10070; MetaCyc RXN-13193
zeaxanthin,NAD(P)H:oxygen oxidoreductase (rxn38443): O2 + H+ + Zeaxanthin + NADH-P-OR-NOP <=> H2O + Antheraxanthin + NAD-P-OR-NOP. EC 1.14.13.90; MetaCyc RXN-7978; also called Zea-epoxidase; zeaxanthin epoxidase; obsolete duplicate of rxn24540, rxn24541
zeaxanthin,NAD(P)H:oxygen oxidoreductase (rxn38444): NADPH + O2 + H+ + Zeaxanthin => H2O + NADP + Antheraxanthin. EC 1.14.13.90; KEGG R07199; MetaCyc RXN-7978; also called Zea-epoxidase; zeaxanthin epoxidase; zeaxanthin,NADPH:oxygen oxidoreductase; obsolete duplicate of rxn04978, rxn24542
zeaxanthin,NAD(P)H:oxygen oxidoreductase (rxn38445): NADH + O2 + H+ + Zeaxanthin => H2O + NAD + Antheraxanthin. EC 1.14.13.90; KEGG R06946; MetaCyc RXN-7978; also called Zea-epoxidase; zeaxanthin epoxidase; zeaxanthin,NADH:oxygen oxidoreductase; obsolete duplicate of rxn04755, rxn24543
zeaxanthin,NAD(P)H:oxygen oxidoreductase (rxn38446): O2 + H+ + Antheraxanthin + NADH-P-OR-NOP <=> H2O + Violaxanthin + NAD-P-OR-NOP. EC 1.14.13.90; MetaCyc RXN-7979; also called Zea-epoxidase; antheraxanthin epoxidase; obsolete duplicate of rxn24544, rxn24545
zeaxanthin,NAD(P)H:oxygen oxidoreductase (rxn38447): NADPH + O2 + H+ + Antheraxanthin => H2O + NADP + Violaxanthin. EC 1.14.13.90; KEGG R07200; MetaCyc RXN-7979; also called Zea-epoxidase; antheraxanthin epoxidase; obsolete duplicate of rxn04979, rxn24546
zeaxanthin,NAD(P)H:oxygen oxidoreductase (rxn38448): NADH + O2 + H+ + Antheraxanthin => H2O + NAD + Violaxanthin. EC 1.14.13.90; KEGG R06947; MetaCyc RXN-7979; also called Zea-epoxidase; antheraxanthin epoxidase; zeaxanthin,NADH:oxygen oxidoreductase; obsolete duplicate of rxn04756, rxn24547
10-deoxysarpagine,NADPH:oxygen oxidoreductase (10-hydroxylating) (rxn04061): NADPH + O2 + 2 H+ + Sarpagan-17-ol => H2O + NADP + Sarpagine. EC 1.14.13.91; KEGG R05828; MetaCyc 1.14.13.91-RXN; also called DOSH; deoxysarpagine hydroxylase
10-deoxysarpagine,NADPH:oxygen oxidoreductase (10-hydroxylating) (rxn17103): O2 + 2 H+ + Sarpagan-17-ol + NADH-P-OR-NOP <=> H2O + Sarpagine + NAD-P-OR-NOP. EC 1.14.13.91; MetaCyc 1.14.13.91-RXN; also called DOSH; deoxysarpagine hydroxylase
10-deoxysarpagine,NADPH:oxygen oxidoreductase (10-hydroxylating) (rxn17105): O2 + 2 H+ + Sarpagan-17-ol + NADH-P-OR-NOP <=> H2O + Sarpagine + NAD-P-OR-NOP. EC 1.14.13.91; MetaCyc 1.14.13.91-RXN; also called DOSH; deoxysarpagine hydroxylase; obsolete duplicate of rxn17103
10-deoxysarpagine,NADPH:oxygen oxidoreductase (10-hydroxylating) (rxn35623): NADH + O2 + 2 H+ + Sarpagan-17-ol => H2O + NAD + Sarpagine. EC 1.14.13.91; MetaCyc 1.14.13.91-RXN; also called DOSH; deoxysarpagine hydroxylase
10-deoxysarpagine,NADPH:oxygen oxidoreductase (10-hydroxylating) (rxn35624): NADPH + O2 + 2 H+ + Sarpagan-17-ol => H2O + NADP + Sarpagine. EC 1.14.13.91; KEGG R05828; MetaCyc 1.14.13.91-RXN; also called DOSH; deoxysarpagine hydroxylase; obsolete duplicate of rxn04061
10-deoxysarpagine,NADPH:oxygen oxidoreductase (10-hydroxylating) (rxn35625): NADH + O2 + 2 H+ + Sarpagan-17-ol => H2O + NAD + Sarpagine. EC 1.14.13.91; MetaCyc 1.14.13.91-RXN; also called DOSH; deoxysarpagine hydroxylase; obsolete duplicate of rxn35623
phenylacetone,NADPH:oxygen oxidoreductase (rxn04980): NADPH + O2 + H+ + Phenylacetone => H2O + NADP + benzylacetate. EC 1.14.13.92; KEGG R07201; MetaCyc 1.14.13.92-RXN; Rhea 10124, 10125, 10126, 10127; also called PAMO; phenylacetone monooxygenase
phenylacetone monooxygenase (rxn17108): O2 + H+ + Phenylacetone + NADH-P-OR-NOP <=> H2O + benzylacetate + NAD-P-OR-NOP. EC 1.14.13.92; MetaCyc 1.14.13.92-RXN; also called PAMO; phenylacetone,NADPH:oxygen oxidoreductase
phenylacetone monooxygenase (rxn35626): NADH + O2 + H+ + Phenylacetone => H2O + NAD + benzylacetate. EC 1.14.13.92; MetaCyc 1.14.13.92-RXN; also called PAMO; phenylacetone,NADPH:oxygen oxidoreductase
abscisate,NADPH:oxygen oxidoreductase (8'-hydroxylating) (rxn04981): NADPH + O2 + H+ + (-)-ABA => H2O + NADP + 8'-Hydroxyabscisate. EC 1.14.13.93; KEGG R07202; MetaCyc 1.14.13.93-RXN; also called (+)-ABA 8'-hydroxylase; (+)-abscisic acid 8'-hydroxylase; ABA 8'-hydroxylase
(+)-ABA 8'-hydroxylase (rxn27468): NADPH + O2 + H+ + (-)-ABA => H2O + NADP + 8'-Hydroxyabscisate. EC 1.14.13.93; KEGG R07202; MetaCyc 1.14.13.93-RXN; also called (+)-abscisic acid 8'-hydroxylase; ABA 8'-hydroxylase; abscisate,NADPH:oxygen oxidoreductase (8'-hydroxylating); obsolete duplicate of rxn04981, rxn37887
1.14.13.93-RXN.e (rxn37887): NADPH + O2 + H+ + (-)-ABA => H2O + NADP + 8'-Hydroxyabscisate. EC 1.14.13.93; KEGG R07202; MetaCyc 1.14.13.93-RXN; also called (+)-ABA 8'-hydroxylase; (+)-abscisic acid 8'-hydroxylase; ABA 8'-hydroxylase; abscisate,NADPH:oxygen oxidoreductase (8'-hydroxylating); obsolete duplicate of rxn04981, rxn27468
lithocholate,NADPH:oxygen oxidoreductase (6beta-hydroxylating) (rxn04982): NADPH + O2 + H+ + Lithocholate => H2O + NADP + Murideoxycholic acid. EC 1.14.13.94; KEGG R07203; MetaCyc 1.14.13.94-RXN; also called 6beta-hydroxylase; CYP3A10; cytochrome P450 3A10/lithocholic acid 6beta-hydroxylase; lithocholate 6beta-hydroxylase